Reaction: Acetyl-CoA + Lividomycin A <-> Coenzyme A + Acetyllividomycin A (SABIO-RK)

Enterococcus faecalis: Acyltransferases (EC 2.3.1), aacA-aphD (P0A0C2). Source: Prodigious substrate specificity of AAC(6')-APH(2''), an aminoglycoside antibiotic resistance determinant in enterococci and staphylococci (PMID 10021417).
  Lividomycin A + Acetyl-CoA => Acetyllividomycin A + Coenzyme A; rate law Michaelis-Menten; recombinant; pH 7; concentration(unknown compound) 0.0008 mg/ml, concentration(Acetyl-CoA) 0.0001 M, kcat/Km(Lividomycin A) 2000 M^-1 s^-1, Km(Lividomycin A) 1.01e-05 ± 2.8e-06 M, kcat 0.02 ± 0.001 s^-1